MIBiG BGC0000546: SAL-2242

Organism: Streptomyces albidoflavus (NCBI taxon 1886)
Biosynthetic class: ribosomal, RiPP (RiPP type Lanthipeptide)
Locus: NZ_DS999645.1, positions 4112717-4120692
Annotation: completeness complete, quality questionable.

AmfS-like classIII lanthipeptide

Compounds
- SAL-2242

Genes, in cluster order
- SSHG_03588: serine/threonine protein kinase. predicted role: biosynthetic; domains micKC, Pkinase, LANC_like
- lanKC (SSHG_RS17985, WP_037629851.1): class III lanthionine synthetase LanKC. predicted role: biosynthetic; domains micKC, Pkinase, LANC_like
- SSHG_03589: predicted protein
- SSHG_RS17990 (WP_008415578.1): SapB/AmfS family lanthipeptide
- SSHG_RS17995 (WP_008415575.1): ABC transporter ATP-binding protein. predicted role: transport
- SSHG_03590: ABC transporter ATP-binding protein. predicted role: transport
- SSHG_RS18000 (WP_003950018.1): ABC transporter ATP-binding protein. predicted role: transport
- SSHG_03592: two-component system response regulator. predicted role: regulatory
- SSHG_RS18005 (WP_037630570.1): response regulator transcription factor. predicted role: regulatory

References: PMID 21983601